# 3-ketodihydrosphingosine reductase
Class: enzyme

Members:
3-ketodihydrosphingosine reductase: KDSR (3-ketodihydrosphingosine reductase)